Galactinol + Sucrose <=> myo-Inositol + Raffinose
KEGG reaction R06071

## Equation
Galactinol + Sucrose <=> myo-Inositol + Raffinose

## Compounds
  myo-Inositol (C00137, C6H12O6)

## Enzymes
  galactinol---sucrose galactosyltransferase (EC 2.4.1.82)

## Orthologs
  raffinose synthase (K06617): Arabidopsis SIP1, SIP2, DIN10

## Comment
  Same as: R02411
